A human signalling or metabolic network element (an asterisk marks a variant)

## Definition
Metals -> ROS -> HIF1A == ARNT => VEGFA

## Steps
1) Metals (Arsenic, Cadmium, Cobalt, Chromium, Lead, Iron, Nickel) leads to ROS (Reactive oxygen species).
2) ROS activates HIF1A.
3) HIF1A forms a complex with ARNT.
4) ARNT induces expression of VEGFA.

## Perturbants
C06269 (Metals)  Arsenic
C01413 (Metals)  Cadmium
C19171 (Metals)  Cobalt
C06268 (Metals)  Chromium
C06696 (Metals)  Lead
C00023 (Metals)  Iron
C00291 (Metals)  Nickel

## Metabolites
Reactive oxygen species (C22381)

## Genes
HIF1A; hypoxia inducible factor 1 subunit alpha (GeneID 3091)
ARNT; aryl hydrocarbon receptor nuclear translocator (GeneID 405)
VEGFA; vascular endothelial growth factor A (GeneID 7422)

Name of this network: Metals to HTF-1 signaling pathway
KEGG network element N01412, Homo sapiens
Type: Env factor

## Network maps
HIF-1 signaling (cancer) (nt06225)

## Pathways
Chemical carcinogenesis - reactive oxygen species (hsa05208)

## Diseases
Renal cell carcinoma (H00021)
Prostate cancer (H00024)
Non-small cell lung cancer (H00014)
Small cell lung cancer (H00013)
Hepatocellular carcinoma (H00048)
Nasopharyngeal cancer (H00054)

## References
Nourazarian AR et al. Roles of oxidative stress in the development and progression of breast cancer. Asian Pac J Cancer Prev 15:4745-51 (2014) doi:10.7314/apjcp.2014.15.12.4745
Kirtonia A et al. The multifaceted role of reactive oxygen species in tumorigenesis. Cell Mol Life Sci 77:4459-4483 (2020) doi:10.1007/s00018-020-03536-5
Kumari S et al. Reactive Oxygen Species: A Key Constituent in Cancer Survival. Biomark Insights 13:1177271918755391 (2018) doi:10.1177/1177271918755391
Assi M. The differential role of reactive oxygen species in early and late stages of cancer. Am J Physiol Regul Integr Comp Physiol 313:R646-R653 (2017) doi:10.1152/ajpregu.00247.2017
